Adcy7
Organism: Mus musculus
Protein name: Adenylate cyclase type 7

Ligands in cell-cell communication lists:
Gnai2 (Guanine nucleotide-binding protein G(i) subunit alpha-2): listed by Cain 2020, LIANA mouse consensus, OmniPath ligrecextra, Skelly 2018; inhibition; PMID 32196115
Gnas (Protein ALEX): listed by Cain 2020, LIANA mouse consensus, OmniPath ligrecextra, Skelly 2018; stimulation; PMID 32196115, 21406690, 9228084